6-Deoxy-6-sulfo-D-galactonate
KEGG compound C23112
Also called: Sulfogalactonate

Properties
Formula: C6H12O9S
Exact mass: 260.0202
Mol weight: 260.22

Pathways
Sulfoquinovose metabolism (map00566)

Cross-references
PubChem: 522705628
